# TAK1-binding protein 1
KEGG ortholog K04403
Symbol: MAP3K7IP1, TAB1

Pathways
MAPK signaling pathway (map04010)
NF-kappa B signaling pathway (map04064)
Osteoclast differentiation (map04380)
Toll-like receptor signaling pathway (map04620)
NOD-like receptor signaling pathway (map04621)
TNF signaling pathway (map04668)
Alcoholic liver disease (map04936)
Pathogenic Escherichia coli infection (map05130)
Shigellosis (map05131)
Salmonella infection (map05132)
Yersinia infection (map05135)
Leishmaniasis (map05140)
Toxoplasmosis (map05145)
Hepatitis B (map05161)
Herpes simplex virus 1 infection (map05168)
Epstein-Barr virus infection (map05169)
Human immunodeficiency virus 1 infection (map05170)
Lipid and atherosclerosis (map05417)

Genes in model organisms
Homo sapiens (human): TAB1
Mus musculus (house mouse): Tab1
Caenorhabditis elegans (nematode): tap-1
Rattus norvegicus (rat): Tab1
Danio rerio (zebrafish): tab1

References
Shibuya H et al. TAB1: an activator of the TAK1 MAPKKK in TGF-beta signal transduction. Science 272:1179-82 (1996) PMID:8638164
